Pathway figure: CircRNAs as tumor inducers/suppressors in regulating the interaction of autophagy and EMT and GC progression
Paper: The role of circular RNAs in gastric Cancer: Focusing on autophagy, EMT, and their crosstalk. Seyedeh Zahra Bakhti, et al. Biochem Biophys Rep. 2025 Sep;43(NA). PMC12328788, F4
Automatic matches of the figure's words to Homo sapiens gene names (unchecked): CDR1-AS, MMP9, MMP2, GNG7, CDH2, CDH1, MTOR, ROCK2, FOXP2, MIR300, MIR630, ULK1, SORT1, BCL2, STAT3

Caption: The role of circRNAs as tumor inducers/suppressors in regulating the interaction of autophagy and EMT and GC progression. Dashed lines typically indicate a “possible” or “predicted” pathway or component
